Pathway figure: Contemporary approaches to modulating the nitric oxide-cGMP pathway in cardiovascular disease
Paper: Contemporary approaches to modulating the nitric oxide-cGMP pathway in cardiovascular disease. Jan R. Kraehling, et al. Circ Res. ;120(7):1174-1182. PMC5391494, Figure 1

Caption: Key players of the pathway are shown in blue, whereas the positive modulators are shown in yellow and the negative modulators in purple. Endothelial cells (EC) is shown in green (top), while the vascular smooth muscle cell (VSMC) is shown in red (bottom). The space between the two cells is called myoendothelial junction (MEJ). cGMP mediates its cellular functions through cGMP-modulated (cyclic nucleotide-gated, CNG) cation channels, cGMP-dependent protein kinases (cGKs) and cGMP-regulated phosphodiesterases (PDEs). BH4, tetrahydrobiopterin; CAV1, caveolin-1; cGMP, cyclic guanosine monophosphate; CYB5R3, NADH-cytochrome b5 reductase 3; DNA, desoxyribose nucleic acid; eNOS, endothelial nitric oxide synthase (NOS3); NO, nitric oxide; NOsGC, NO-sensitive guanylate cyclase; Hb2+/Hb3+, hemoglobin α (reduced/oxidized); PDE, phosphodiesterase.
